Predicted central metabolic fluxes for (a) diazotrophic and (b) photoautotrophic cells of T
The use of genome-scale metabolic network reconstruction to predict fluxes and equilibrium composition of N-fixing versus C-fixing cells in a diazotrophic cyanobacterium, Trichodesmium erythraeum. Joseph J. Gardner, et al. BMC Syst Biol. 2017;11:4. PMC5244712, F2

Predicted central metabolic fluxes for (a) diazotrophic and (b) photoautotrophic cells of T. erythraeum. Flux balance analysis was used to predict fluxes for both metabolic modes in a trichome of T. erythraeum. The thickness of the arrows depicts the amount of flux through the reaction normalized to the uptake of the carbon source. Dotted gray lines are available unused pathways. Diazotrophic cells have high flux through respiratory pathways, this protects nitrogenase from oxygen. As expected, photoautotrophic cells have high fluxes in the Calvin Benson Basham Cycle, which is the carbon fixing pathway. Abbreviations for metabolites are provided in abbreviations section. Full catalog of fluxes are provided in Additional file : Table S5
